CSN2: pathway-derived functional interactions
Reactome functional interaction network. Organism: Homo sapiens.

CSN2 is acted on by [expression control] NFKB1, STAT5A.